RAB40B: innate immunity interactions
Curated in InnateDB. Organism: Homo sapiens.

- APP interacts with RAB40B (physical association). protein array, PMID 21832049